Caption: PIWI pathway in mosquitoes. Upon RNA virus infection, as the RNA strand reaches the cytoplasm of the host, it is either utilized by PIWI protein or the viral genome integrates into the host genome after reverse transcription, replication, and integration. In the first category, as viral RNA genome enters the host cells, it is bound with unknown PIWI protein (PIWI 1-7) and is directly fed into the ping-pong cycle, thereby amplifying the piRNAs. RNA from viral genome or mRNA binds to complementary antisense RNA bound to Piwi5. Viral RNA or mRNA is cleaved at 5′ end and trimmed at 3′ end by nucleases and methylated at 2′-OH. Antisense RNA is then released bounded to an unknown PIWI protein and binds to viral RNA inhibiting viral replication, whereas processed sense RNA binds to Ago3 and to precursor long-length antisense piRNA. Antisense precursor is then cleaved at 5′ end and 3′ end by nucleases and methylated at 2′-OH. The sense piRNA is released although its function is not known, whereas antisense piRNA binds to Piwi5 and starts another round of ping-pong cycle. In the second category, the viral RNA genome is reverse transcribed and replicated, which then enters into the host cell nucleus and then integrates into the genome. It is later transcribed and transported to the cytoplasm, and fed into ping-pong cycle, although it is not known whether it directly binds to complementary RNA bound to Ago3 or there is a role of Yb body as in the case of germinal cells.
Paper: Mosquito Innate Immunity. Ankit Kumar, et al. Insects. 2018 Sep;9(3):95. PMC6165528, F5
Pathway figure: PIWI pathway in mosquitoes
